Lipid metabolism in Bacteroides thetaiotaomicron (strain ATCC 29148 / DSM 2079 / JCM 5827 / CCUG 10774 / NCTC 10582 / VPI-5482 / E50)

Class: Lipid metabolism

Member: Lyso-glycine lipid O-acyltransferase, gene glsA (BT_3458), UniProt Q8A248, EC 2.3.1.-
  a lyso-glycine lipid + a fatty acyl-[ACP] => a glycine lipid + holo-[ACP] [RHEA:80951] PMID:30367006
  N-[(3R)-3-hydroxyhexadecanoyl]-glycine + hexadecanoyl-[ACP] => N-[(3R)-3-(hexadecanoyloxy)hexadecanoyl]-glycine + holo-[ACP] [RHEA:80959] PMID:30367006
  Evidence for the pathway: experimental (PMID:30367006)
Member: Glycine N(alpha)-acyltransferase, gene glsB (BT_3459), UniProt Q8A247, EC 2.3.2.-
  a (3R)-hydroxyacyl-[ACP] + glycine => a lyso-glycine lipid + holo-[ACP] + H(+) [RHEA:80947] PMID:30367006
  (3R)-hydroxyhexadecanoyl-[ACP] + glycine => N-[(3R)-3-hydroxyhexadecanoyl]-glycine + holo-[ACP] + H(+) [RHEA:80955] PMID:30367006
  Evidence for the pathway: experimental (PMID:30367006)
